NUP214
Organism: Homo sapiens

Complexes listed under this subunit:
1. NUP214 x2, DDX19B x2 [PDB; PDB:3fmp, PDB:3fhc, PDB:3fmo]
2. HT_DM_Cluster146: SDR42E2, NUP214, NUP62, NSDHL, SDR42E1, NUP88, NUP62CL [Compleat; PMID 22036573]